# Plasmodium falciparum N-myristoyltransferase
Class: protein
Family: Other antimalarial targets

Ligands:
compound 34c [PMID: 24641010] (inhibitor, inhibition, selective; pKi 8.1; plasmodium falciparum 3d7; PMID 24641010)
DDD85646 (pEC50 6.6; plasmodium falciparum; SYBR Green assay; PMID 24451586)
IMP-1002 (pEC50 7.5; plasmodium falciparum 3d7; SYBR Green incorporation; PMID 31080074)
IMP-1002 (pEC50 7.7; plasmodium falciparum dd2; SYBR Green incorporation; PMID 31080074)
compound 34c [PMID: 24641010] (pEC50 6.6; plasmodium falciparum nf54; [3H]-hypoxanthine incorporation; PMID 24641010)
compound 34c [PMID: 24641010] (pEC50 6.5; plasmodium falciparum k1; [3H]-hypoxanthine incorporation; PMID 24641010)
compound 34c [PMID: 24641010] (pEC50 6.5; plasmodium falciparum 3d7; [3H]-hypoxanthine incorporation; PMID 24641010)
compound 34c [PMID: 24641010] (pEC50 6.4; plasmodium berghei; Luciferase bioluminescence assay to measure viability of exoerythrocytic forms (EEF); PMID 24641010)
compound 34c [PMID: 24641010] (pEC50 6.0; plasmodium falciparum dd2; [3H]-hypoxanthine incorporation; PMID 24641010)